Phosphatidylserine biosynthesis in Rattus norvegicus (Rat)

Class: Phospholipid metabolism

Member: Phosphatidylserine synthase 1, gene Ptdss1, UniProt Q5PQL5, EC 2.7.8.29
  a 1,2-diacyl-sn-glycero-3-phosphoethanolamine + L-serine => a 1,2-diacyl-sn-glycero-3-phospho-L-serine + ethanolamine [RHEA:27606]
  a 1,2-diacyl-sn-glycero-3-phosphocholine + L-serine => a 1,2-diacyl-sn-glycero-3-phospho-L-serine + choline [RHEA:45088]
  Location: Endoplasmic reticulum membrane; Multi-pass membrane protein
Member: Phosphatidylserine synthase 2, gene Ptdss2, UniProt B2GV22, EC 2.7.8.29
  a 1,2-diacyl-sn-glycero-3-phosphoethanolamine + L-serine => a 1,2-diacyl-sn-glycero-3-phospho-L-serine + ethanolamine [RHEA:27606]
  1-hexadecanoyl-2-(9Z-octadecenoyl)-sn-glycero-3-phosphoethanolamine + L-serine => 1-hexadecanoyl-2-(9Z-octadecenoyl)-sn-glycero-3-phospho-L-serine + ethanolamine [RHEA:41484]
  1-hexadecanoyl-2-(4Z,7Z,10Z,13Z,16Z,19Z-docosahexaenoyl)-sn-glycero-3-phosphoethanolamine + L-serine => 1-hexadecanoyl-2-(4Z,7Z,10Z,13Z,16Z,19Z-docosahexaenoyl)-sn-glycero-3-phosphoserine + ethanolamine [RHEA:41488]
  1-octadecanoyl-2-(5Z,8Z,11Z,14Z)-eicosatetraenoyl-sn-glycero-3-phosphoethanolamine + L-serine => 1-octadecanoyl-2-(5Z,8Z,11Z,14Z)-eicosatetraenoyl-sn-glycero-3-phosphoserine + ethanolamine [RHEA:41500]
  1-octadecanoyl-2-(4Z,7Z,10Z,13Z,16Z,19Z-docosahexaenoyl)-sn-glycero-3-phosphoethanolamine + L-serine => 1-octadecanoyl-2-(4Z,7Z,10Z,13Z,16Z,19Z-docosahexaenoyl)-sn-glycero-3-phosphoserine + ethanolamine [RHEA:41492]
  1-(1Z-octadecenyl)-2-(4Z,7Z,10Z,13Z,16Z,19Z-docosahexaenoyl)-sn-glycero-3-phosphoethanolamine + L-serine => 1-(1Z-octadecenyl)-2-(4Z,7Z,10Z,13Z,16Z,19Z-docosahexaenoyl)-sn-glycero-3-phospho-L-serine + ethanolamine [RHEA:41496]
  1-octadecanoyl-2-(9Z-octadecenoyl)-sn-glycero-3-phosphoethanolamine + L-serine => 1-octadecanoyl-2-(9Z-octadecenoyl)-sn-glycero-3-phospho-L-serine + ethanolamine [RHEA:40795]
  1-(1Z-octadecenyl)-2-(9Z-octadecenoyl)-sn-glycero-3-phosphoethanolamine + L-serine => 1-(1Z-octadecenyl)-2-(9Z-octadecenoyl)-sn-glycero-3-phospho-L-serine + ethanolamine [RHEA:41600]
  1-(1Z-octadecenyl)-2-(5Z,8Z,11Z,14Z- eicosatetraenoyl)-sn-glycero-3-phosphoethanolamine + L-serine => 1-(1Z-octadecenyl)-2-(5Z,8Z,11Z,14Z-eicosatetraenoyl)-sn-glycero-3-phospho-L-serine + ethanolamine [RHEA:41604]
  a 1-O-(1Z-alkenyl)-2-acyl-sn-glycero-3-phosphoethanolamine + L-serine => 1-O-(1Z-alkenyl)-2-acyl-sn-glycero-3-phospho-L-serine + ethanolamine [RHEA:41632]
  Location: Endoplasmic reticulum membrane; Multi-pass membrane protein
